Nitrogen metabolism in Haemophilus influenzae (strain ATCC 51907 / DSM 11121 / KW20 / Rd)

Class: Energy metabolism

Member: Cytochrome c-type protein NrfB, gene nrfB (HI_1068), UniProt P45016
  Location: Periplasm
  Function: Plays a role in nitrite reduction.
